MNXR117114: 5-chloro-5-deoxyribose 1 phosphate phosphatase

Reaction: 5-chloro-5-deoxy-D-ribose + phosphate = 5-chloro-5-deoxyribose 1-phosphate + H2O
Mass and charge balanced.
Compounds:
- 5-chloro-5-deoxy-D-ribose (MNXM10294; metacycM:CPD-12671), C5H9ClO4, charge 0, SMILES O=C[C@H](O)[C@H](O)[C@H](O)CCl
- phosphate (MNXM9; chebi:43474), HO4P, charge -2, SMILES [H]OP(=O)([O-])[O-]
- 5-chloro-5-deoxyribose 1-phosphate (MNXM10295; metacycM:CPD-12677), C5H8ClO7P, charge -2, SMILES O=P([O-])([O-])O[C@@H]1O[C@H](CCl)[C@@H](O)[C@H]1O
- H2O (WATER; mnx:WATER), H2O, charge 0, SMILES [H]O[H]
EC numbers: 3.1.3; 3.1.3.-

The same reaction in each source database:
- MetaCyc RXN-11716: 5-chloro-5-deoxyribose 1-phosphate + H2O => 5-chloro-5-deoxy-D-ribose + phosphate
- ModelSEED rxn22073 (5-chloro-5-deoxyribose 1 phosphate phosphatase; RXN-11716.c): H2O + 5'-CIRP = Phosphate + 5-chloro-5-deoxy-D-ribose
